MNXR118986: reaction in the MetaNetX namespace

Reaction: S-adenosyl-L-homocysteine (MNXM1102167) + (S)-tetrahydropapaverine (MNXM147341) + H(+) (MNXM1) = S-adenosyl-L-methionine (MNXM1363767) + (S)-norlaudanine (MNXM147655)
Mass and charge balanced.
Compounds:
- S-adenosyl-L-homocysteine (MNXM1102167; chebi:57856), C14H20N6O5S, charge 0, SMILES NC1=NC=NC2=C1N=CN2[C@@H]1O[C@H](CSCC[C@H]([NH3+])C(=O)[O-])[C@@H](O)[C@H]1O
- (S)-tetrahydropapaverine (MNXM147341; chebi:195219), C20H26NO4, charge 1, SMILES COC1=CC2=C(C=C1OC)[C@H](CC1=CC(OC)=C(OC)C=C1)[NH2+]CC2
- H(+) (MNXM1; mnx:PROTON), H, charge 1, SMILES [H+]
- S-adenosyl-L-methionine (MNXM1363767; chebi:59789), C15H23N6O5S, charge 1, SMILES C[S+](CC[C@H]([NH3+])C(=O)[O-])C[C@H]1O[C@@H](N2C=NC3=C2N=CN=C3N)[C@H](O)[C@@H]1O
- (S)-norlaudanine (MNXM147655; metacycM:CPD-15801), C19H24NO4, charge 1, SMILES COC1=CC(C[C@@H]2[NH2+]CCC3=C2C=C(OC)C(OC)=C3)=CC=C1O
EC numbers: 2.1.1

The same reaction in each source database:
- MetaCyc RXN-14870: S-adenosyl-L-methionine + (S)-norlaudanine => (S)-tetrahydropapaverine + S-adenosyl-L-homocysteine + H+
- ModelSEED rxn40872: S-Adenosyl-L-methionine + (S)-norlaudanine = S-Adenosyl-homocysteine + H+ + (S)-tetrahydropapaverine
